FGR: innate immunity interactions
Curated in InnateDB. Organism: Homo sapiens.

- FGR interacts with IKBKG (physical association). protein array, PMID 20098747; affinity chromatography technology, PMID 23131831
- FGR physically interacts with Stat3 (physical interaction). gst pull down, epithelial cell, ovary, PMID 12244095
- SH3KBP1 interacts with FGR (physical association). anti tag coimmunoprecipitation, T cell, T-lymphoblastic leukemia cell line, PMID 15707590; affinity chromatography technology, PMID 15707590